A human disease entry

Genes
- (MC2DN1) SDHA (succinate dehydrogenase complex flavoprotein subunit A)
- (MC2DN2) SDHAF1 (succinate dehydrogenase complex assembly factor 1)
- (MC2DN3) SDHD (succinate dehydrogenase complex subunit D)
- (MC2DN4) SDHB (succinate dehydrogenase complex iron sulfur subunit B)

Pathways
- Citrate cycle (TCA cycle) (hsa00020)
- Oxidative phosphorylation (hsa00190)
- Thermogenesis (hsa04714)

Networks
- Citrate cycle and pyruvate metabolism (nt06031)
- Thermogenesis (nt06529)

This disease is Mitochondrial complex II deficiency.
KEGG disease H02005
Also called: Succinate dehydrogenase deficiency; Succinate CoQ reductase deficiency
Category: Inherited metabolic disorder, Mitochondrial disease

Mitochondrial complex II (CII, succinate dehydrogenase complex) deficiency is a rare cause of mitochondrial respiratory chain defects. CII functions in the TCA cycle and in the mitochondrial electron transport chain (ETC). Four structural subunits (SDHA, SDHB, SDHC and SDHD) and two known assembly factor genes (SDHAF1 and SDHAF2) are all nuclear-encoded. Mutations in SDHA, SDHD, and SDHAF1 have been found in patients. CII deficiency has a variable phenotype. Brain imaging is abnormal in majority of the patients and consists of leukoencephalopathy, Leigh syndrome or cerebellar atrophy.

Parent group
- Mitochondrial disease

Classification
- Human diseases in ICD-11 classification > 05 Endocrine, nutritional or metabolic diseases > Metabolic disorders > Inborn errors of metabolism > 5C53  Inborn errors of energy metabolism
- Pathway-based classification of diseases > Carbohydrate metabolism > nt06031  Citrate cycle and pyruvate metabolism
- Pathway-based classification of diseases > Cellular processes > nt06529  Thermogenesis

Cross-references
- ICD-11: 5C53.2Y
- MeSH: C565375
- OMIM: 252011 619166 619167 619224

References
- Jain-Ghai S et al. Complex II deficiency--a case report and review of the literature. Am J Med Genet A 161A:285-94 (2013) doi:10.1002/ajmg.a.35714
- Alston CL et al. Recessive germline SDHA and SDHB mutations causing leukodystrophy and isolated mitochondrial complex II deficiency. J Med Genet 49:569-77 (2012) PMID:22972948 [SDHA SDHB]
- Ghezzi D et al. SDHAF1, encoding a LYR complex-II specific assembly factor, is mutated in SDH-defective infantile leukoencephalopathy. Nat Genet 41:654-6 (2009) PMID:19465911 [SDHAF1]
- Jackson CB et al. Mutations in SDHD lead to autosomal recessive encephalomyopathy and isolated mitochondrial complex II deficiency. J Med Genet 51:170-5 (2014) PMID:24367056 [SDHD]
